LINC02031 (Homo sapiens): relations recorded in Comparative Toxicogenomics Database

LINC02031 is affected by sodium arsenite [PMID 34032870].